VPS18: pathway-derived functional interactions
Reactome functional interaction network. Organism: Homo sapiens.

- VPS18 is functionally linked, without direction, to [same complex] VPS11, VPS16, VPS33A, VPS33B, VPS39, VPS41, VPS45.